# OapR regulon

Organism: Acetobacter pasteurianus IFO 3283-01
Source: RegPrecise 3
Regulator type: Transcription factor
Size: 2 genes in 2 operons
Method: comparative genomics reconstruction; positions are relative to the first gene's start codon

Regulated operons:
- oapT. Site: ACCTGTACAGAT-(17)-TTCTGTACATAT at -128 (score 10.8). Genes: oapT (APA01_21580): Omega-amino acid--pyruvate aminotransferase (EC 2.6.1.18), PLP dependent.
- oapR. Site: ATATGTACAGAA-(17)-ATCTGTACAGGT at -46 (score 8.8). Genes: oapR (APA01_21590): Transcriptional regulator, GntR family.

Biological process: Amino acid metabolism
Regulator family: GntR/MocR
Regulator locus tag: APA01_21590
Regulog: OapR - Rhodospirillales
